Organism: Shouchella clausii (strain KSM-K16) (Alkalihalobacillus clausii)

Sub-pathway: L-alanine and anthranilate from L-kynurenine
Step 1 of 1: Kynureninase, gene kynU (ABC0651), UniProt Q5WKB5, EC 3.7.1.3
  L-kynurenine + H2O = anthranilate + L-alanine + H(+) [RHEA:16813]
  3-hydroxy-L-kynurenine + H2O = 3-hydroxyanthranilate + L-alanine + H(+) [RHEA:25143]
  Cofactors: pyridoxal 5'-phosphate
  Function: Catalyzes the cleavage of L-kynurenine (L-Kyn) and L-3-hydroxykynurenine (L-3OHKyn) into anthranilic acid (AA) and 3-hydroxyanthranilic acid (3-OHAA), respectively.
  Evidence for the pathway: by sequence model

Pathway: L-kynurenine degradation (amino-acid degradation) in Shouchella clausii (strain KSM-K16) (Alkalihalobacillus clausii).
